L-threonine biosynthesis in Escherichia coli O127:H6 (strain E2348/69 / EPEC)

Class: Amino-acid biosynthesis

Sub-pathway: L-threonine from L-aspartate
Step 4 of 5: Homoserine kinase, gene thrB (E2348C_0003), UniProt B7UI48, EC 2.7.1.39
  L-homoserine + ATP = O-phospho-L-homoserine + ADP + H(+) [RHEA:13985]
  Location: Cytoplasm
  Evidence for the pathway: by sequence model
